Kinase: CDK6 (cyclin dependent kinase 6)
Species: Homo sapiens
Database: PhosphoSitePlus kinase-substrate dataset
Notation: residue and position, then seven residues on each side, with modifiable residues in lower case

Substrates (18):
- PKM (pyruvate kinase M1/2): S37 MCRLDIDsPPITARN (in vivo); S37 MCRLDIDsPPItARN (in vitro)
- NPM1 (nucleophosmin 1): T199 VkKsIrDtPAkNAQK (in vivo)
- RUNX1 (RUNX family transcription factor 1): S276 DTRQIQPsPPWSYDQ (in vitro); S48 TPPSTALsPGKMSEA (in vitro); T300 sPSVHPAtPIsPGRA (in vitro); S424 SMVGGERsPPRILPP in RunxI (in vitro); S303 VHPAtPIsPGRASGM (in vitro); S293 QYLGSIAsPSVHPAt (in vitro)
- EGLN2 (egl-9 family hypoxia inducible factor 2): S130 EDGGDAPsPsKRPWA (in vivo)
- RB1 (RB transcriptional corepressor 1): S780 strPPtLsPIPHIPr in Rb_C (in vivo and in vitro); T826 LPtPtkMtPRsRILV in Rb_C (in vitro); S795 sPykFPssPLrIPGG in Rb_C (in vitro); T252 PINGsPRtPRRGQNR (in vivo and in vitro); S788 PIPHIPrsPykFPss in Rb_C (in vitro); S249 AVIPINGsPRtPRRG (in vivo and in vitro); S612 MyLsPVRsPKKKGsT (in vitro); T821 kIsEGLPtPtkMtPR in Rb_C (in vitro); S807 PGGNIyIsPLksPyk in Rb_C (in vivo and in vitro); S811 IyIsPLksPykIsEG in Rb_C (in vivo and in vitro)
- TP53 (tumor protein p53): R249 CMGGMNRrPILTIIT in P53 (in vivo)
- TSC2 (TSC complex subunit 2): S1452 LPSssPRsPsGLrPr (in vivo); S1217 MSLENPLsPFSSDIN (in vivo)
- RPRM (reprimo, TP53 dependent G2 arrest mediator homolog): S98 LVKDRRPsKEVEAVV (in vivo and in vitro)
- PFKFB3 (6-phosphofructo-2-kinase/fructose-2,6-biphosphatase 3): S467 NsVtPLAsPEPtKKP (in vivo); T463 LMRRNsVtPLAsPEP (in vivo)
- TFEB (transcription factor EB): S467 KASsRRssFsMEEGD in DUF3371 (in vitro); T331 RVHGLPttsPsGMNM in DUF3371 (in vitro); S142 AGNsAPNsPMAMLHI in MITF_TFEB_C_3_N (in vivo and in vitro); S114 HIsPAQGsPkPPPAA in MITF_TFEB_C_3_N (in vitro)
- ELAVL1 (ELAV like RNA binding protein 1): S202 LLsQLyHsPArrFGG (in vivo and in vitro)
- CDKN1A (cyclin dependent kinase inhibitor 1A): S130 sGEQAEGsPGGPGDs (in vitro)
- FOXM1 (forkhead box M1): T510 EDSSQsPtPRPKKSy (in vitro); T611 ETLPISstPSkSVLP (in vitro); S508 sWEDSSQsPtPRPKK (in vitro); S522 KSySGLRsPtRCVSE (in vitro); T627 tPEsWRLtPPAKVGG (in vitro); S704 IDVPKPGsPEPQVSG (in vitro); S489 PPLEEWPsPAPSFkE (in vitro); T600 EVGGPFKtPIkETLP (in vitro); T620 SkSVLPRtPEsWRLt (in vitro); S451 LLFGEGFsPLLPVQT (in vitro)
- FLNA (filamin A): S2152 tRRRRAPsVANVGsH in Filamin (in vivo); S1459 kCsGPGLsPGMVRAN in Filamin (in vivo)
- CELF1 (CUGBP Elav-like family member 1): S302 TSSGSsPsSSSSNSV (in vitro)
- TFE3 (transcription factor binding to IGHM enhancer 3): S246 PTGSAPNsPMALLTI in MITF_TFEB_C_3_N (in vivo and in vitro)
- CDKN1B (cyclin dependent kinase inhibitor 1B): T187 NAGsVEQtPKKPGLR (in vitro); S10 NVRVSNGsPsLErMD (in vitro)
- RBL2 (RB transcriptional corepressor like 2): T401 SKALRIStPLtGVRY (in vivo); S672 tLyDRySsPPAsTtR (in vivo); S1035 NMDAPPLsPyPFVRt (in vivo)
